MNXR197966: reaction in the MetaNetX namespace

Reaction: Aphidicol-16-ene = 9alpha-copalyl diphosphate
Not balanced or not checked.
Compounds:
- Aphidicol-16-ene (MNXM1372024; chebi:29518), C20H32, charge 0, SMILES C=C1CC[C@]23C[C@H]1C[C@@H]2CC[C@H]1C(C)(C)CCC[C@@]13C
- 9alpha-copalyl diphosphate (MNXM719; chebi:58622), C20H33O7P2, charge -3, SMILES C=C1CC[C@H]2C(C)(C)CCC[C@]2(C)[C@@H]1CC/C(C)=C/COP(=O)([O-])OP(=O)([O-])[O-]

The same reaction in each source database:
- KEGG R06314: 9alpha-Copalyl diphosphate <=> Aphidicol-16-ene
